Organism: Mannheimia succiniciproducens (strain KCTC 0769BP / MBEL55E)

Member: Bifunctional protein FolD, gene folD (MS1851/MS1852), UniProt Q65RF1, EC 1.5.1.5, 3.5.4.9
  (6R)-5,10-methylene-5,6,7,8-tetrahydrofolate + NADP(+) = (6R)-5,10-methenyltetrahydrofolate + NADPH [RHEA:22812]
  (6R)-5,10-methenyltetrahydrofolate + H2O = (6R)-10-formyltetrahydrofolate + H(+) [RHEA:23700]
  Function: Catalyzes the oxidation of 5,10-methylenetetrahydrofolate to 5,10-methenyltetrahydrofolate and then the hydrolysis of 5,10-methenyltetrahydrofolate to 10-formyltetrahydrofolate.
  Evidence for the pathway: by sequence model
Member: Serine hydroxymethyltransferase, gene glyA (MS1295), UniProt Q65T08, EC 2.1.2.1
  (6R)-5,10-methylene-5,6,7,8-tetrahydrofolate + glycine + H2O = (6S)-5,6,7,8-tetrahydrofolate + L-serine [RHEA:15481]
  Cofactors: pyridoxal 5'-phosphate
  Location: Cytoplasm
  Function: Catalyzes the reversible interconversion of serine and glycine with tetrahydrofolate (THF) serving as the one-carbon carrier. This reaction serves as the major source of one-carbon groups required for the biosynthesis of purines, thymidylate, methionine, and other important biomolecules. Also exhibits THF-independent aldolase activity toward beta-hydroxyamino acids, producing glycine and aldehydes, via a retro-aldol mechanism.
  Evidence for the pathway: by sequence model

Pathway: tetrahydrofolate interconversion (one-carbon metabolism) in Mannheimia succiniciproducens (strain KCTC 0769BP / MBEL55E).
